Text mining of the figure suggests these Homo sapiens genes: SLC11A2, SLC40A1, ACSL4, ACSL6, FTL, SEPHS2, CBS, SCLY, MTHFR
Text mining of the figure suggests these Mus musculus genes: Slc11a2, Slc40a1, Acsl4, Acsl6, Sephs2, Cbs, Scly, Mthfr

Caption: Model summarising the findings from gene expression analysis of 164 genes related to selenium and selenoproteins. Findings suggest there may be a redistribution in selenium sources with a reduction in organic selenium degradation via the transsulphuration pathway and an increase in the metabolism of inorganic selenium. Iron metabolism may also be disturbed with an increase in iron storage and promotion of factors related to iron-associated cell death. There may be several reasons for these alterations and they appear to be progressively altered as NAFLD deteriorates. Blue circles and arrows indicate genes down-regulated in NAFLD compared to controls (either healthy weight or obesity) and the purple circles and arrows indicate genes up-regulated in NAFLD compared to controls. Question marks indicate hypothesised reasons for alterations that cannot be fully tested in the current study. MTHFR, methylenetetrahydrofolate reductase; CBS, cystathionine beta-synthase; SCLY, selenocysteine lyase; ACSL5, acyl-CoA synthetase long chain family member 5; ACSL6, acyl-CoA synthetase long chain family member 6; ACSL4, acyl-CoA synthetase long chain family member 4; SCL40A1, solute carrier family 40 member 1; CP, ceruloplasmin; SLC11A2, solute carrier family 11 member 2; Fe, iron; NASH, non-alchoholic steatohepatitis; Se, selenium.
Paper: Selenotranscriptome Network in Non-alcoholic Fatty Liver Disease. Kaitlin Day, et al. Front Nutr. 2021;8:744825. PMC8635790, F5
Pathway figure: Selenotranscriptome Network in Non-alcoholic Fatty Liver Disease
